ELK1 (ELK1, member of ETS oncogene family)
Signalling relations curated in SPIKE. Organism: Homo sapiens.

Member of: ELKs (family)
Upstream: p38 activates (+) ELK1 by phosphorylation [Buchwalter 2004, PMID 14693367]
Upstream: ERK activates (+) ELK1 by phosphorylation [Buchwalter 2004, PMID 14693367]
Upstream: MAPK1 activates (+) ELK1 by phosphorylation [Hashimoto 1998, PMID 9763608]
Upstream: MAPK14 activates (+) ELK1 by phosphorylation [Stein 1997, PMID 9235954]
Upstream: MAPK3 activates (+) ELK1 by phosphorylation [Theis 2004, PMID 15277685]
Upstream: JNK activates (+) ELK1 by phosphorylation [Harper SJ 2001, PMID 11369511]
Downstream: ELK1 activates (+) proliferation by transcription regulation [Mut 2011, PMID 22085529]
Interacts with: MOB4 (IP) [PMID 16169070]; BRCA1 (IP) [PMID 16713569]; EPAS1 [PMID 16740701]; MAPK1 (Y2H) [PMID 11279280, 17145710]; MAPK3 (Y2H) [PMID 8586671, 17145710]; ID2 [PMID 11756408]; ID1 [PMID 10022839]; ID3 [PMID 10022839]; SUMO1 (IP) [PMID 17036045]; UBE2I (IP) [PMID 17036045]